Jatropha leaf curl Gujarat virus on infection in Jatropha regulates the sugar and tricarboxylic acid cycle metabolic pathways
The Jatropha leaf curl Gujarat virus on infection in Jatropha regulates the sugar and tricarboxylic acid cycle metabolic pathways. Prashant More, et al. 3 Biotech. 2022 Oct;12(10):275. PMC9468196, F4

The metabolite flux pathway of the sugar metabolism and TCA cycle. The decreased and increased metabolite concentration in infected tissue was illustrated by green and red coloured square boxes, respectively. The untagged metabolites were not detected in the present study
